Curated chemical-gene interactions, Comparative Toxicogenomics Database (part 47 of 72)
Organism: Homo sapiens

- [Air Pollutants results in increased abundance of the compound analog] which results in decreased expression of PYCARD mRNA (PMID 38156290)
- [Air Pollutants results in increased abundance of the compound] which results in decreased expression of PYCARD mRNA (PMID 37586242, 38156290, 38200189)
- [[Gasoline co-treated with 1-Butanol] results in increased abundance of [the compound co-treated with Polycyclic Aromatic Hydrocarbons]] which results in increased expression of PYCARD mRNA (PMID 29432896)
- [[Gasoline co-treated with Ethanol] results in increased abundance of [the compound co-treated with Polycyclic Aromatic Hydrocarbons]] which results in increased expression of PYCARD mRNA (PMID 29432896)
- [[Gasoline co-treated with isobutyl alcohol] results in increased abundance of [the compound co-treated with Polycyclic Aromatic Hydrocarbons]] which results in increased expression of PYCARD mRNA (PMID 29432896)
- N-(1,2,3,5,6,7-hexahydro-S-indacen-4-ylcarbamoyl)-4-(2-hydroxy-2-propanyl)-2-furansulfonamide inhibits the reaction [the compound results in increased expression of PYCARD protein] (PMID 32996690)
- peoniflorin inhibits the reaction [the compound results in increased expression of PYCARD protein] (PMID 38705442)
- [Air Pollutants results in increased abundance of the compound analog] which results in increased expression of PYCR1 mRNA (PMID 38156290)
- [Air Pollutants results in increased abundance of the compound] which results in increased expression of PYCR1 mRNA (PMID 38156290)
- [Air Pollutants results in increased abundance of the compound] which results in increased expression of PYDC1 mRNA (PMID 37586242)
- [Air Pollutants results in increased abundance of the compound] which results in increased expression of PYGO1 mRNA (PMID 38156290)
- [Air Pollutants results in increased abundance of the compound] which results in increased expression of PYGO2 mRNA (PMID 37586242)
- [Air Pollutants results in increased abundance of the compound analog] which results in increased expression of PYROXD1 mRNA (PMID 38156290)
- [Air Pollutants results in increased abundance of the compound] which results in decreased expression of PYROXD1 mRNA (PMID 37586242)
- [Air Pollutants results in increased abundance of the compound] which results in increased expression of PYROXD1 mRNA (PMID 38156290)
- [Air Pollutants results in increased abundance of the compound] which results in increased expression of PYY2 mRNA (PMID 37586242)
- [Air Pollutants results in increased abundance of the compound] which results in decreased expression of QDPR mRNA (PMID 37586242)
- [Air Pollutants results in increased abundance of the compound] which results in decreased expression of QNG1 mRNA (PMID 37586242)
- [Vehicle Emissions results in increased abundance of the compound] which results in increased expression of QNG1 mRNA (PMID 36877189)
- [Air Pollutants results in increased abundance of the compound] which results in decreased expression of QPCT mRNA (PMID 37586242)
- [Air Pollutants results in increased abundance of the compound] which results in increased expression of QPCT mRNA (PMID 38156290)
- [Air Pollutants results in increased abundance of the compound] which results in decreased expression of QPRT mRNA (PMID 38156290)
- [Gasoline results in increased abundance of [the compound co-treated with Polycyclic Aromatic Hydrocarbons]] which results in increased expression of QRFPR mRNA (PMID 29432896)
- [[Gasoline co-treated with isobutyl alcohol] results in increased abundance of [the compound co-treated with Polycyclic Aromatic Hydrocarbons]] which results in decreased expression of QRICH1 mRNA (PMID 29432896)
- [Air Pollutants results in increased abundance of the compound] which results in increased expression of QRICH2 mRNA (PMID 37586242)
- [Air Pollutants results in increased abundance of the compound] which results in increased expression of QSOX1 mRNA (PMID 38156290)
- [Air Pollutants results in increased abundance of the compound] which results in increased expression of QSOX2 mRNA (PMID 38156290)
- [[Gasoline co-treated with 1-Butanol] results in increased abundance of [the compound co-treated with Polycyclic Aromatic Hydrocarbons]] which results in increased expression of QSOX2 mRNA (PMID 29432896)
- [Vehicle Emissions results in increased abundance of the compound] which results in decreased expression of QTMAN mRNA (PMID 36877189)
- [Air Pollutants results in increased abundance of the compound] which results in increased expression of QTRT1 mRNA (PMID 38156290)
- [[Gasoline co-treated with 1-Butanol] results in increased abundance of [the compound co-treated with Polycyclic Aromatic Hydrocarbons]] which results in increased expression of R3HDM4 mRNA (PMID 29432896)
- [Air Pollutants results in increased abundance of the compound] which results in decreased expression of RAB11A mRNA (PMID 37586242)
- [Air Pollutants results in increased abundance of the compound] which results in increased expression of RAB11B mRNA (PMID 37586242)
- [[Gasoline co-treated with Ethanol] results in increased abundance of [the compound co-treated with Polycyclic Aromatic Hydrocarbons]] which results in decreased expression of RAB11FIP1 mRNA (PMID 29432896)
- [Gasoline results in increased abundance of [the compound co-treated with Polycyclic Aromatic Hydrocarbons]] which results in decreased expression of RAB11FIP1 mRNA (PMID 29432896)
- [Air Pollutants results in increased abundance of the compound] which results in decreased expression of RAB11FIP2 mRNA (PMID 37586242)
- [Air Pollutants results in increased abundance of the compound] which results in decreased expression of RAB11FIP5 mRNA (PMID 37586242)
- [Air Pollutants results in increased abundance of the compound] which results in decreased expression of RAB13 mRNA (PMID 37586242)
- [Air Pollutants results in increased abundance of the compound] which results in decreased expression of RAB14 mRNA (PMID 37586242)
- 2-methyl-2H-pyrazole-3-carboxylic acid (2-methyl-4-o-tolylazophenyl)amide inhibits the reaction [the compound results in increased expression of RAB17 mRNA] (PMID 28655636)
- [Air Pollutants results in increased abundance of the compound] which results in increased expression of RAB17 mRNA (PMID 37586242)
- 2-methyl-2H-pyrazole-3-carboxylic acid (2-methyl-4-o-tolylazophenyl)amide inhibits the reaction [the compound results in decreased expression of RAB18 mRNA] (PMID 28655636)
- [Air Pollutants results in increased abundance of the compound] which results in decreased expression of RAB20 mRNA (PMID 38156290)
- [Air Pollutants results in increased abundance of the compound] which results in decreased expression of RAB21 mRNA (PMID 37586242)
- 2-methyl-2H-pyrazole-3-carboxylic acid (2-methyl-4-o-tolylazophenyl)amide inhibits the reaction [the compound results in decreased expression of RAB23 mRNA] (PMID 28655636)
- [Air Pollutants results in increased abundance of the compound] which results in decreased expression of RAB23 mRNA (PMID 37586242)
- [Air Pollutants results in increased abundance of the compound] which results in increased expression of RAB25 mRNA (PMID 37586242)
- [[Gasoline co-treated with 1-Butanol] results in increased abundance of [the compound co-treated with Polycyclic Aromatic Hydrocarbons]] which results in increased expression of RAB25 mRNA (PMID 29432896)
- [[Gasoline co-treated with Ethanol] results in increased abundance of [the compound co-treated with Polycyclic Aromatic Hydrocarbons]] which results in increased expression of RAB25 mRNA (PMID 29432896)
- [[Gasoline co-treated with isobutyl alcohol] results in increased abundance of [the compound co-treated with Polycyclic Aromatic Hydrocarbons]] which results in increased expression of RAB25 mRNA (PMID 29432896)
- [Gasoline results in increased abundance of [the compound co-treated with Polycyclic Aromatic Hydrocarbons]] which results in increased expression of RAB25 mRNA (PMID 29432896)
- [Air Pollutants results in increased abundance of the compound analog] which results in decreased expression of RAB26 mRNA (PMID 38156290)
- [Air Pollutants results in increased abundance of the compound] which results in decreased expression of RAB26 mRNA (PMID 38156290)
- 2-methyl-2H-pyrazole-3-carboxylic acid (2-methyl-4-o-tolylazophenyl)amide inhibits the reaction [the compound results in decreased expression of RAB29 mRNA] (PMID 28655636)
- [Air Pollutants results in increased abundance of the compound] which results in increased expression of RAB2A mRNA (PMID 34015297)
- [Air Pollutants results in increased abundance of the compound] which results in decreased expression of RAB30 mRNA (PMID 38156290)
- [Air Pollutants results in increased abundance of the compound] which results in decreased expression of RAB32 mRNA (PMID 37586242)
- [Air Pollutants results in increased abundance of the compound] which results in decreased expression of RAB33B mRNA (PMID 37586242)
- [Air Pollutants results in increased abundance of the compound] which results in decreased expression of RAB34 mRNA (PMID 37586242)
- [Vehicle Emissions results in increased abundance of the compound] which results in decreased expression of RAB34 mRNA (PMID 36877189)
- [Air Pollutants results in increased abundance of the compound] which results in decreased expression of RAB35-AS1 mRNA (PMID 38156290)
- [Air Pollutants results in increased abundance of the compound] which results in increased expression of RAB36 mRNA (PMID 38156290)
- 2-methyl-2H-pyrazole-3-carboxylic acid (2-methyl-4-o-tolylazophenyl)amide inhibits the reaction [the compound results in increased expression of RAB37 mRNA] (PMID 28655636)
- [[Gasoline co-treated with 1-Butanol] results in increased abundance of [the compound co-treated with Polycyclic Aromatic Hydrocarbons]] which results in increased expression of RAB38 mRNA (PMID 29432896)
- [[Gasoline co-treated with isobutyl alcohol] results in increased abundance of [the compound co-treated with Polycyclic Aromatic Hydrocarbons]] which results in increased expression of RAB38 mRNA (PMID 29432896)
- [Gasoline results in increased abundance of [the compound co-treated with Polycyclic Aromatic Hydrocarbons]] which results in increased expression of RAB38 mRNA (PMID 29432896)
- [Air Pollutants results in increased abundance of the compound analog] which results in increased expression of RAB39B mRNA (PMID 38156290)
- [Air Pollutants results in increased abundance of the compound] which results in increased expression of RAB39B mRNA (PMID 38156290)
- [Air Pollutants results in increased abundance of the compound analog] which results in decreased expression of RAB3A mRNA (PMID 38156290)
- [Air Pollutants results in increased abundance of the compound] which results in decreased expression of RAB3A mRNA (PMID 38156290)
- [Air Pollutants results in increased abundance of the compound] which results in decreased expression of RAB3B mRNA (PMID 37586242)
- [Air Pollutants results in increased abundance of the compound analog] which results in decreased expression of RAB3D mRNA (PMID 38156290)
- [Air Pollutants results in increased abundance of the compound] which results in decreased expression of RAB3D mRNA (PMID 38156290)
- [Air Pollutants results in increased abundance of the compound] which results in decreased expression of RAB3GAP1 mRNA (PMID 37586242)
- [Air Pollutants results in increased abundance of the compound analog] which results in increased expression of RAB3IL1 mRNA (PMID 38156290)
- [Air Pollutants results in increased abundance of the compound] which results in increased expression of RAB3IL1 mRNA (PMID 38156290)
- [Air Pollutants results in increased abundance of the compound] which results in decreased expression of RAB40B mRNA (PMID 38156290)
- [[Gasoline co-treated with 1-Butanol] results in increased abundance of [the compound co-treated with Polycyclic Aromatic Hydrocarbons]] which results in decreased expression of RAB40C mRNA (PMID 29432896)
- [Air Pollutants results in increased abundance of the compound analog] which results in decreased expression of RAB42 mRNA (PMID 38156290)
- [Air Pollutants results in increased abundance of the compound] which results in decreased expression of RAB42 mRNA (PMID 38156290)
- [Air Pollutants results in increased abundance of the compound] which results in decreased expression of RAB4A mRNA (PMID 37586242)
- [Air Pollutants results in increased abundance of the compound] which results in increased expression of RAB5A mRNA (PMID 38156290)
- [Air Pollutants results in increased abundance of the compound] which results in increased expression of RAB5C mRNA (PMID 37586242)
- [[Gasoline co-treated with 1-Butanol] results in increased abundance of [the compound co-treated with Polycyclic Aromatic Hydrocarbons]] which results in increased expression of RAB5C mRNA (PMID 29432896)
- 2-methyl-2H-pyrazole-3-carboxylic acid (2-methyl-4-o-tolylazophenyl)amide inhibits the reaction [the compound results in decreased expression of RAB5IF mRNA] (PMID 28655636)
- [Air Pollutants results in increased abundance of the compound] which results in decreased expression of RAB6B mRNA (PMID 38156290)
- [Air Pollutants results in increased abundance of the compound analog] which results in decreased expression of RAB7B mRNA (PMID 38156290)
- [Air Pollutants results in increased abundance of the compound] which results in decreased expression of RAB7B mRNA (PMID 38156290)
- [[Gasoline co-treated with isobutyl alcohol] results in increased abundance of [the compound co-treated with Polycyclic Aromatic Hydrocarbons]] which results in decreased expression of RAB8A mRNA (PMID 29432896)
- [Air Pollutants results in increased abundance of the compound] which results in decreased expression of RABAC1 mRNA (PMID 37586242)
- [Air Pollutants results in increased abundance of the compound] which results in decreased expression of RABEP2 mRNA (PMID 38156290)
- [Air Pollutants results in increased abundance of the compound analog] which results in increased expression of RABEPK mRNA (PMID 38156290)
- [Air Pollutants results in increased abundance of the compound] which results in increased expression of RABEPK mRNA (PMID 38156290)
- [Vehicle Emissions results in increased abundance of the compound] which results in increased expression of RABEPK mRNA (PMID 36877189)
- [Air Pollutants results in increased abundance of the compound] which results in increased expression of RABGEF1P1 mRNA (PMID 37586242)
- [[Vehicle Emissions results in increased abundance of the compound] which co-treated with Allergens] results in increased expression of RABL3 mRNA (PMID 38851342)
- [Gasoline results in increased abundance of [the compound co-treated with Polycyclic Aromatic Hydrocarbons]] which results in increased expression of RABL6 mRNA (PMID 29432896)
- [Vehicle Emissions results in increased abundance of the compound] which results in increased expression of RABL6 mRNA (PMID 36877189)
- oxidized-L-alpha-1-palmitoyl-2-arachidonoyl-sn-glycero-3-phosphorylcholine promotes the reaction [the compound affects the expression of RAC1 mRNA] (PMID 17655762)
- the compound promotes the reaction [oxidized-L-alpha-1-palmitoyl-2-arachidonoyl-sn-glycero-3-phosphorylcholine affects the expression of RAC1 mRNA] (PMID 17655762)
- [[Gasoline co-treated with 1-Butanol] results in increased abundance of [the compound co-treated with Polycyclic Aromatic Hydrocarbons]] which results in increased expression of RAC2 mRNA (PMID 29432896)
- [Vehicle Emissions results in increased abundance of the compound] which results in increased expression of RAC2 mRNA (PMID 36877189)
- [Air Pollutants results in increased abundance of the compound] which results in decreased expression of RAC3 mRNA (PMID 38156290)
- [Air Pollutants results in increased abundance of the compound] which results in decreased expression of RACGAP1 mRNA (PMID 37586242)
- [Vehicle Emissions results in increased abundance of the compound] which results in decreased expression of RACK1 mRNA (PMID 36877189)
- 2-methyl-2H-pyrazole-3-carboxylic acid (2-methyl-4-o-tolylazophenyl)amide inhibits the reaction [the compound results in decreased expression of RAD17 mRNA] (PMID 28655636)
- [Air Pollutants results in increased abundance of the compound] which results in decreased expression of RAD21 mRNA (PMID 26298100, 38156290)
- [Air Pollutants results in increased abundance of the compound] which results in decreased expression of RAD23B mRNA (PMID 37586242)
- [[Gasoline co-treated with isobutyl alcohol] results in increased abundance of [the compound co-treated with Polycyclic Aromatic Hydrocarbons]] which results in increased expression of RAD23B mRNA (PMID 29432896)
- [Air Pollutants results in increased abundance of the compound] which results in decreased expression of RAD51 mRNA (PMID 37586242)
- [Air Pollutants results in increased abundance of the compound] which results in decreased expression of RAD51AP1 mRNA (PMID 37586242)
- [[Gasoline co-treated with Ethanol] results in increased abundance of [the compound co-treated with Polycyclic Aromatic Hydrocarbons]] which results in decreased expression of RAD51C mRNA (PMID 29432896)
- [Air Pollutants results in increased abundance of the compound] which results in increased expression of RAD54L2 mRNA (PMID 38156290)
- [Air Pollutants results in increased abundance of the compound] which results in decreased expression of RAET1G mRNA (PMID 38156290)
- 2-methoxy-N-(3-(4-((3-methyl-4-((6-methyl-3-pyridinyl)oxy)phenyl)amino)-6-quinazolinyl)-2-propenyl)acetamide inhibits the reaction [[Air Pollutants results in increased abundance of the compound] which results in increased phosphorylation of RAF1 protein] (PMID 36442402)
- [Air Pollutants results in increased abundance of the compound] which results in increased expression of and results in increased phosphorylation of RAF1 protein (PMID 36442402)
- [Air Pollutants results in increased abundance of the compound] which results in increased expression of RAF1 mRNA (PMID 36442402)
- AST 1306 inhibits the reaction [[Air Pollutants results in increased abundance of the compound] which results in increased phosphorylation of RAF1 protein] (PMID 36442402)
- [AZD 8931 co-treated with AST 1306] inhibits the reaction [[Air Pollutants results in increased abundance of the compound] which results in increased expression of and results in increased phosphorylation of RAF1 protein] (PMID 36442402)
- Erlotinib Hydrochloride inhibits the reaction [[Air Pollutants results in increased abundance of the compound] which results in increased phosphorylation of RAF1 protein] (PMID 36442402)
- [[Gasoline co-treated with 1-Butanol] results in increased abundance of [the compound co-treated with Polycyclic Aromatic Hydrocarbons]] which results in increased expression of RAI1 mRNA (PMID 29432896)
- [Gasoline results in increased abundance of [the compound co-treated with Polycyclic Aromatic Hydrocarbons]] which results in increased expression of RAI1 mRNA (PMID 29432896)
- [Air Pollutants results in increased abundance of the compound] which results in decreased expression of RAI14 mRNA (PMID 37586242)
- [Vehicle Emissions results in increased abundance of the compound] which results in decreased expression of RAI14 mRNA (PMID 36877189)
- [Air Pollutants results in increased abundance of the compound] which results in decreased expression of RALA mRNA (PMID 37586242)
- [Vehicle Emissions results in increased abundance of the compound] which results in decreased expression of RALGAPA1 mRNA (PMID 36877189)
- [Air Pollutants results in increased abundance of the compound] which results in decreased expression of RALGAPA2 mRNA (PMID 38156290)
- [Air Pollutants results in increased abundance of the compound analog] which results in increased expression of RALGDS mRNA (PMID 38156290)
- [Vehicle Emissions results in increased abundance of the compound] which results in increased expression of RALGDS mRNA (PMID 36877189)
- [[Gasoline co-treated with Ethanol] results in increased abundance of [the compound co-treated with Polycyclic Aromatic Hydrocarbons]] which results in increased expression of RALY mRNA (PMID 29432896)
- [Vehicle Emissions results in increased abundance of the compound] which results in decreased expression of RALY mRNA (PMID 36877189)
- [Air Pollutants results in increased abundance of the compound] which results in decreased expression of RAMAC mRNA (PMID 37586242)
- [Air Pollutants results in increased abundance of the compound analog] which results in decreased expression of RAMP1 mRNA (PMID 38156290)
- [Air Pollutants results in increased abundance of the compound] which results in decreased expression of RAMP1 mRNA (PMID 38156290)
- [Air Pollutants results in increased abundance of the compound] which results in increased expression of RAMP2 mRNA (PMID 37586242)
- [Air Pollutants results in increased abundance of the compound] which results in decreased expression of RAMP3 mRNA (PMID 38200189)
- [Air Pollutants results in increased abundance of the compound] which results in decreased expression of RAN mRNA (PMID 37586242)
- [Air Pollutants results in increased abundance of the compound] which results in decreased expression of RANBP3-DT mRNA (PMID 38156290)
- [Air Pollutants results in increased abundance of the compound] which results in decreased expression of RANBP6 mRNA (PMID 37586242)
- 2-methyl-2H-pyrazole-3-carboxylic acid (2-methyl-4-o-tolylazophenyl)amide inhibits the reaction [the compound results in increased expression of RAP1B mRNA] (PMID 28655636)
- [Air Pollutants results in increased abundance of the compound] which results in decreased expression of RAP1B mRNA (PMID 37586242)
- [[Gasoline co-treated with 1-Butanol] results in increased abundance of [the compound co-treated with Polycyclic Aromatic Hydrocarbons]] which results in increased expression of RAP1GAP2 mRNA (PMID 29432896)
- [Gasoline results in increased abundance of [the compound co-treated with Polycyclic Aromatic Hydrocarbons]] which results in increased expression of RAP1GAP2 mRNA (PMID 29432896)
- [Air Pollutants results in increased abundance of the compound] which results in decreased expression of RAP1GDS1 mRNA (PMID 37586242)
- [[Gasoline co-treated with 1-Butanol] results in increased abundance of [the compound co-treated with Polycyclic Aromatic Hydrocarbons]] which results in decreased expression of RAP2A mRNA (PMID 29432896)
- [Air Pollutants results in increased abundance of the compound] which results in decreased expression of RAP2C mRNA (PMID 37586242)
- 2-methyl-2H-pyrazole-3-carboxylic acid (2-methyl-4-o-tolylazophenyl)amide inhibits the reaction [the compound results in decreased expression of RAPGEF3 mRNA] (PMID 28655636)
- [Air Pollutants results in increased abundance of the compound] which results in increased expression of RAPGEF5 mRNA (PMID 37586242)
- [Air Pollutants results in increased abundance of the compound] which results in decreased expression of RAPGEF6 mRNA (PMID 37586242)
- [Air Pollutants results in increased abundance of the compound] which results in increased expression of RARA mRNA (PMID 37586242)
- [Air Pollutants results in increased abundance of the compound] which results in decreased expression of RARA-AS1 mRNA (PMID 38156290)
- [Air Pollutants results in increased abundance of the compound analog] which results in decreased expression of RARG mRNA (PMID 38156290)
- [Air Pollutants results in increased abundance of the compound] which results in decreased expression of RARG mRNA (PMID 38156290)
- [Air Pollutants results in increased abundance of the compound] which results in decreased expression of RARRES2 mRNA (PMID 38156290)
- [Air Pollutants results in increased abundance of the compound] which results in decreased expression of RARS1 mRNA (PMID 37586242)
- [Air Pollutants results in increased abundance of the compound] which results in decreased expression of RASA1 mRNA (PMID 37586242)
- [Air Pollutants results in increased abundance of the compound] which results in increased expression of RASAL3 mRNA (PMID 37586242)
- [Air Pollutants results in increased abundance of the compound] which results in increased expression of RASEF mRNA (PMID 37586242)
- [Air Pollutants results in increased abundance of the compound] which results in increased expression of RASGEF1B mRNA (PMID 37586242)
- [Air Pollutants results in increased abundance of the compound] which results in decreased expression of RASGRF2 mRNA (PMID 37586242)
- [[Gasoline co-treated with 1-Butanol] results in increased abundance of [the compound co-treated with Polycyclic Aromatic Hydrocarbons]] which results in increased expression of RASIP1 mRNA (PMID 29432896)
- [[Gasoline co-treated with Ethanol] results in increased abundance of [the compound co-treated with Polycyclic Aromatic Hydrocarbons]] which results in increased expression of RASIP1 mRNA (PMID 29432896)
- [[Gasoline co-treated with isobutyl alcohol] results in increased abundance of [the compound co-treated with Polycyclic Aromatic Hydrocarbons]] which results in increased expression of RASIP1 mRNA (PMID 29432896)
- [Gasoline results in increased abundance of [the compound co-treated with Polycyclic Aromatic Hydrocarbons]] which results in increased expression of RASIP1 mRNA (PMID 29432896)
- [Air Pollutants results in increased abundance of the compound] which results in increased expression of RASL11A mRNA (PMID 37586242)
- [Air Pollutants results in increased abundance of the compound] which results in decreased expression of RASSF1 mRNA (PMID 37586242)
- [Air Pollutants results in increased abundance of the compound] which results in decreased expression of RASSF3 mRNA (PMID 37586242)
- [Air Pollutants results in increased abundance of the compound analog] which results in decreased expression of RASSF7 mRNA (PMID 38156290)
- [Air Pollutants results in increased abundance of the compound] which results in decreased expression of RASSF7 mRNA (PMID 38156290)
- [Air Pollutants results in increased abundance of the compound] which results in increased expression of RAVER1 mRNA (PMID 37586242)
- [Air Pollutants results in increased abundance of the compound] which results in decreased expression of RB1CC1 mRNA (PMID 37586242)
- [Air Pollutants results in increased abundance of the compound] which results in increased expression of RB1-DT mRNA (PMID 37586242)
- [Air Pollutants results in increased abundance of the compound] which results in decreased expression of RBBP5 mRNA (PMID 37586242)
- [Air Pollutants results in increased abundance of the compound] which results in decreased expression of RBBP7 mRNA (PMID 37586242)
- [[Gasoline co-treated with Ethanol] results in increased abundance of [the compound co-treated with Polycyclic Aromatic Hydrocarbons]] which results in decreased expression of RBBP8 mRNA (PMID 29432896)
- [Vehicle Emissions results in increased abundance of the compound] which results in increased expression of RBBP8 mRNA (PMID 36877189)
- [Air Pollutants results in increased abundance of the compound] which results in increased expression of RBBP8NL mRNA (PMID 37586242)
- [[Gasoline co-treated with 1-Butanol] results in increased abundance of [the compound co-treated with Polycyclic Aromatic Hydrocarbons]] which results in increased expression of RBCK1 mRNA (PMID 29432896)
- [[Gasoline co-treated with isobutyl alcohol] results in increased abundance of [the compound co-treated with Polycyclic Aromatic Hydrocarbons]] which results in increased expression of RBCK1 mRNA (PMID 29432896)
- [Vehicle Emissions results in increased abundance of the compound] which results in increased expression of RBFOX2 mRNA (PMID 36877189)
- [Air Pollutants results in increased abundance of the compound] which results in decreased expression of RBIS mRNA (PMID 37586242)
- [[Gasoline co-treated with 1-Butanol] results in increased abundance of [the compound co-treated with Polycyclic Aromatic Hydrocarbons]] which results in decreased expression of RBIS mRNA (PMID 29432896)
- [Air Pollutants results in increased abundance of the compound analog] which results in increased expression of RBKS mRNA (PMID 38156290)
- [[Gasoline co-treated with 1-Butanol] results in increased abundance of [the compound co-treated with Polycyclic Aromatic Hydrocarbons]] which results in decreased expression of RBM12 mRNA (PMID 29432896)
- [Gasoline results in increased abundance of [the compound co-treated with Polycyclic Aromatic Hydrocarbons]] which results in decreased expression of RBM14 mRNA (PMID 29432896)
- [Vehicle Emissions results in increased abundance of the compound] which results in increased expression of RBM15 mRNA (PMID 36877189)
- [Air Pollutants results in increased abundance of the compound] which results in decreased expression of RBM18 mRNA (PMID 37586242)
- 2-methyl-2H-pyrazole-3-carboxylic acid (2-methyl-4-o-tolylazophenyl)amide inhibits the reaction [the compound results in decreased expression of RBM19 mRNA] (PMID 28655636)
- [Air Pollutants results in increased abundance of the compound] which results in decreased expression of RBM23 mRNA (PMID 37586242)
- [Air Pollutants results in increased abundance of the compound] which results in decreased expression of RBM24 mRNA (PMID 37586242)
- [Air Pollutants results in increased abundance of the compound] which results in increased expression of RBM26-AS1 mRNA (PMID 38156290)
- [Air Pollutants results in increased abundance of the compound] which results in decreased expression of RBM3 mRNA (PMID 37586242)
- [[Gasoline co-treated with isobutyl alcohol] results in increased abundance of [the compound co-treated with Polycyclic Aromatic Hydrocarbons]] which results in decreased expression of RBM33 mRNA (PMID 29432896)
- [Vehicle Emissions results in increased abundance of the compound] which results in decreased expression of RBM39 mRNA (PMID 36877189)

Compound: Particulate Matter (MeSH D052638)
